Reaction: (E)-4-coumaroyl-CoA + 2-oxoglutarate + O2 = CO2 + succinate + (E)-2,4-dihydroxycinnamoyl-CoA
Mass and charge balanced.

The same reaction in each source database:
- KEGG: p-Coumaroyl-CoA + 2-Oxoglutarate + Oxygen <=> 2,4-Dihydroxycinnamoyl-CoA + Succinate + CO2
- MetaCyc: (E)-4-coumaroyl-CoA + 2-oxoglutarate + dioxygen => 2,4-dihydroxycinnamoyl-CoA + succinate + CO2
- Rhea: (E)-4-coumaroyl-CoA + 2-oxoglutarate + O2 = (E)-2,4-dihydroxycinnamoyl-CoA + succinate + CO2
- ModelSEED: O2 + 2-Oxoglutarate + 4-Coumaroyl-CoA = CO2 + Succinate + 2,4-dihydroxycinnamoyl-CoA

Names: (2E)-3-(4-hydroxyphenyl)prop-2-enoyl-CoA,2-oxoglutarate:oxygen oxidoreductase (2-hydroxylating); 4-coumaroyl-CoA ortho-hydroxylase; 4-coumaroyl-CoA 2'-hydroxylase; RXN-12963.c; trans-4-coumaroyl-CoA 2'-hydroxylase
EC numbers: 1.14.11.-; 1.14.11.62 (trans-4-coumaroyl-CoA 2'-hydroxylase)
Source identifiers: KEGG R12306, MetaCyc RXN-12963, Rhea 57868, ModelSEED rxn23277
MetaNetX MNXR117824
